Left side:
- isofucosterol: CHEBI:28604; formula C29H48O, charge 0
- NADPH [NADPH(4−)]: CHEBI:57783; formula C21H26N7O17P3, charge -4; SMILES NC(=O)C1=CN([C@@H]2O[C@H](COP(=O)([O-])OP(=O)([O-])OC[C@H]3O[C@@H](n4cnc5c(N)ncnc54)[C@H](OP(=O)([O-])[O-])[C@@H]3O)[C@@H](O)[C@H]2O)C=CC1
- H(+) [hydron]: CHEBI:15378; formula H, charge 1; SMILES [H+]
Right side:
- sitosterol: CHEBI:27693; formula C29H50O, charge 0; SMILES CC[C@H](CC[C@@H](C)[C@H]1CC[C@H]2[C@@H]3CC=C4C[C@@H](O)CC[C@]4(C)[C@H]3CC[C@]12C)C(C)C
- NADP(+) [NADP(3−)]: CHEBI:58349; formula C21H25N7O17P3, charge -3; SMILES NC(=O)c1ccc[n+]([C@@H]2O[C@H](COP(=O)([O-])OP(=O)([O-])OC[C@H]3O[C@@H](n4cnc5c(N)ncnc54)[C@H](OP(=O)([O-])[O-])[C@@H]3O)[C@@H](O)[C@H]2O)c1
Status: approved, chemically balanced.

Literature: PMID:23409184, PMID:9761794, PMID:10198111

These participants make up RHEA:87247: isofucosterol + NADPH + H(+) = sitosterol + NADP(+)
Cross-references: MetaCyc RXN-20132; KEGG R07488
